Organism: Homo sapiens

Receptors in cell-cell communication lists:
FCAR (Immunoglobulin alpha Fc receptor): listed by Cellinker (via LIANA)
ISLR2 (Immunoglobulin superfamily containing leucine-rich repeat protein 2): listed by Cellinker (via LIANA)
SIGLEC10 (Sialic acid-binding Ig-like lectin 10): listed by Cellinker (via LIANA)
TNFRSF10B (Tumor necrosis factor receptor superfamily member 10B): listed by Cellinker (via LIANA)

Ligand: PIGR
Protein name: Polymeric immunoglobulin receptor